Benfluralin: biotransformation pathway (enviPath, EAWAG-SOIL)

Several minor metabolites were observed in the study. All were ?5%. The structural diversity of the 9 metabolites indicated that the degradation process was very complex and involved dealkylation, oxidation of the alkyl amine group, reduction of the nitro groups, dimerization to produce azoxy compounds and benzimidazole ring formation. Mineralization accounts for 1.7% AR at day 125. Bound residues account for 42.3% AR at day 125. Further analysis of the bound residues at day 189 showed that 15.9%, 3.4%, 16.5%, 12.5% of the applied radioactivity was associated with the humin (irreversibly bound), ?-humus, fulvic acid and humic acid fractions, respectively.